Organism: Arabidopsis thaliana
EC: 1.1.1.39
Copies in the complex: 4

Function:
Involved in the regulation of sugars and amino acids metabolisms during the night period.

Reactions catalysed:
L-Malic acid + NAD => Carbon dioxide + NADH + Pyruvic acid

Enzyme or complex: malate dehydrogenase, NAD-requiring (NAD-dependent malic enzyme 1, mitochondrial, NAD-ME1, UniProt Q9SIU0)